# CodY regulon

Organism: Bacillus halodurans C-125
Source: RegPrecise 3
Regulator type: Transcription factor
Size: 40 genes in 21 operons
Method: comparative genomics reconstruction; positions are relative to the first gene's start codon

Regulated operons:
- gltO. Site: TATTTTTTGAAAAAA at -258 (score 4.4). Genes: gltO (BH3820): Proton/sodium-glutamate symport protein.
- ilvD. Sites: AATAGTCAAATTATT at -217 (score 4.3); TATTTTTTGACTATT at -111 (score 4.5). Genes: ilvD (BH3062): Dihydroxy-acid dehydratase (EC 4.2.1.9).
- pta. Site: AATTTTATAAAAAAT at -114 (score 4.6). Genes: pta (BH3823): Phosphate acetyltransferase (EC 2.3.1.8).
- chi. Site: TATTTTCTAAAGATT at -125 (score 4.5). Genes: chi (BH0916): Chitinase (EC 3.2.1.14).
- dppC-dppB-oppD-oppF. Site: ATTTGTCAAAATATT at -46 (score 4.5). Genes: dppC (BH0030): Oligopeptide ABC transporter permease; dppB (BH0029): Dipeptide transport system permease protein DppB (TC 3.A.1.5.2); oppD (BH0028): Oligopeptide transport ATP-binding protein OppD (TC 3.A.1.5.1); oppF (BH0027): Oligopeptide transport ATP-binding protein OppF (TC 3.A.1.5.1).
- fadN-fadA-fadE. Site: AATTTTCAGAAAATC at -134 (score 4.8). Genes: fadN (BH3488): Enoyl-CoA hydratase [isoleucine degradation] (EC 4.2.1.17) / 3-hydroxyacyl-CoA dehydrogenase (EC 1.1.1.35); fadA (BH3487): 3-ketoacyl-CoA thiolase (EC 2.3.1.16) @ Acetyl-CoA acetyltransferase (EC 2.3.1.9); fadE (BH3486): Acyl-CoA dehydrogenase (EC 1.3.99.3).
- hpr. Site: ATTTTTTAAAAAATT at -148 (score 4.7). Genes: hpr (BH1185): Transcriptional repressor of sporulation and extracellular protein, MarR family.
- mcpC. Site: ATTTTTCAGATAAAT at -114 (score 4.5). Genes: mcpC (BH1827): Methyl-accepting chemotaxis protein McpC.
- spo0A. Site: AATTTTTTTAAAATT at -89 (score 5). Genes: spo0A (BH2773): Stage 0 sporulation two-component response regulator (Spo0A).
- BH2374-BH2373. Site: ATTTGTCAAAAAATT at -121 (score 4.7). Genes: BH2374: 2-oxoglutarate oxidoreductase, alpha subunit (EC 1.2.7.3); BH2373: 2-oxoglutarate oxidoreductase, beta subunit (EC 1.2.7.3).
- BH3439. Sites: AATTTTCGAAAAATA at -240 (score 4.5); AATTTTCTGAATATA at -62 (score 5). Genes: BH3439: Sodium/proline symporter.
- oppA-oppB-oppC-appD-oppF-BH0352. Site: TATTTTCAAAATAGT at -32 (score 4.3). Genes: oppA (BH0347): Oligopeptide ABC transporter, periplasmic oligopeptide-binding protein OppA (TC 3.A.1.5.1); oppB (BH0348): Oligopeptide transport system permease protein OppB (TC 3.A.1.5.1); oppC (BH0349): Oligopeptide transport system permease protein OppC (TC 3.A.1.5.1); appD (BH0350): Oligopeptide transport ATP-binding protein OppD (TC 3.A.1.5.1); oppF (BH0351): Oligopeptide transport ATP-binding protein OppF (TC 3.A.1.5.1); BH0352: Carboxypeptidase G2.
- lutP-lutA-lutB-lutC-lutR. Site: ATTTATCAGTAAATT at -123 (score 4.4). Genes: lutP (BH1831): L-lactate permease; lutA (BH1832): Predicted L-lactate dehydrogenase, Fe-S oxidoreductase subunit; lutB (BH1833): Predicted L-lactate dehydrogenase, Iron-sulfur cluster-binding subunit; lutC (BH1834): Predicted L-lactate dehydrogenase, hypothetical protein subunit; lutR (BH1835): Transcriptional regulator of L-lactate utilization, GntR family.
- oppA2. Site: AATATTTTGACAAAT at -295 (score 4.5). Genes: oppA2 (BH0031): Oligopeptide ABC transporter, periplasmic oligopeptide-binding protein OppA (TC 3.A.1.5.1).
- pelB. Sites: TATATTCATAATATT at -183 (score 4.5); AATATTTATAAAATT at -174 (score 4.8). Genes: pelB (BH3819): Pectate lyase precursor (EC 4.2.2.2).
- gltA-gltB. Site: AAATGTCAGAAAAAT at -94 (score 4.5). Genes: gltA (BH1728): Glutamate synthase [NADPH] large chain (EC 1.4.1.13); gltB (BH1729): Glutamate synthase [NADPH] small chain (EC 1.4.1.13).
- glyP. Site: TATTATTTGAATATT at -51 (score 4.5). Genes: glyP (BH4033): Sodium/glycine symporter GlyP.
- odhA-odhB. Site: TATTTTCAGAATTTA at -232 (score 4.3). Genes: odhA (BH2206): 2-oxoglutarate dehydrogenase E1 component (EC 1.2.4.2); odhB (BH2205): 2-oxoglutarate dehydrogenase E2 component.
- ytcI. Site: AATATTCAAAATAAA at -65 (score 4.3). Genes: ytcI (BH3201): Acyl-coenzyme A synthetases/AMP-(fatty) acid ligases.
- yocS. Site: ATTTTTCAGTAAATA at 26 (score 4.4). Genes: yocS (BH0858): Sodium-dependent transporter.
- yuiA-yuiB-yuiC. Site: AAAATTCTGATAATA at -47 (score 4.3). Genes: yuiA (BH3406): Conserved hypothetical protein; yuiB (BH3405): Hypothetical membrane protein; yuiC (BH3404): Cell wall-binding protein.

Biological process: Amino acid metabolism
Effector: Guanosine triphosphate; Branched-chain amino acids
Regulator family: CodY
Regulator locus tag: BH2462
Regulog: CodY - Bacillales
